Pathogen interactions with endothelial cells and the induction of innate and adaptive immunity.
Pathogen interactions with endothelial cells and the induction of innate and adaptive immunity. Christoph Konradt, et al. Eur J Immunol. 2018 Oct;48(10):1607-1620. PMC6172149, F1

(A) In steady state EC have mechanisms that act to prevent inflammation through their ability to produce prostaglandin I2, which together with the constitutive expression of endothelial nitric oxide synthase (eNOS), antagonizes cytokine mediated upregulation of adhesion molecules. Basal expression of tissue factor pathway inhibitors (TFPIs) block the initiation of the coagulation cascade and inhibit platelet adhesion and aggregation. (B) EC contain Weibel–Palade bodies (WPB), which are cytoplasmic storage vesicles that contain von Willebrand factor (vWF) and P-selectin, in response to vascular injury, complement activation via the C1qRs and C5aR, EC release von Willebrand factor that supports the local recruitment of platelets and coagulation to prevent blood loss. EC damage can also promotes expression of adhesion molecules. (C) EC express cytokine receptors (eg IFN-γR and TNFR) and many classes of PRRs (e.g. TLR2, TLR4, TLR9, RIG-1, and STING) relevant to bacterial and viral infection, which allow EC to respond to infection by the activation of NF-κB and MAPK. Further, EC activation by pathogen leads to the up-regulation of adhesion molecules such as ICAM1, VCAM1, Selectins and CX3CL1, and the release of chemokines and pro-inflammatory cytokines such as IL-1/6/8, MCP, and CXCL9/10/11. (D) EC activation by IFN-γ, TNF-α or Type I IFNs induce a number of mechanisms that can restrict the growth of micro-organisms. IFN-γ and TNF-α activate EC to upregulate indoleamine 2,3-dioxygenase (IDO) leading to tryptophan degradation and starvation of T. gondii, S. aureus and Rickettsia. Moreover, EC production of nitric oxide (NO) inhibits microbial growth of Rickettsia and M. tuberculosis. Further, Type I IFNs induced expression of interferon-stimulated genes (ISG) inhibit viral replication during HCMV infection.

Automatic matches of the figure's words to Homo sapiens gene names (unchecked): TF, TFPI, TNF, AR, IL6, CXCL9, CXCL10, CXCL11, CX3CL1, MAVS
